OptFlux repository model iNL895: Reactions with no subsystem (part 3 of 6)
Organism: Yarrowia lipolytica
1296 reactions and 631 genes.

405. ribonucleoside-triphosphate reductase (UTP)
   UTP + TRX1 => dUTP + H2O + YLR043C disulphide  (cytoplasm)
   Genes: YALI0F01496g

406. IMP dehydrogenase
   IMP + NAD + H2O <=> xanthosine-5-phosphate + H+ + NADH  (cytoplasm)
   Genes: YALI0D21530g

407. purine-nucleoside phosphorylase
   N-ribosylnicotinamide + phosphate <=> alpha-D-ribose 1-phosphate + H+ + nicotinamide  (cytoplasm)
   Genes: YALI0F03597g and YALI0B13420g and YALI0F30129g

408. purine-nucleoside phosphorylase (Guanosine)
   guanosine + phosphate <=> alpha-D-ribose 1-phosphate + guanine  (cytoplasm)
   Genes: YALI0F30129g

409. purine-nucleoside phosphorylase (inosine)
   inosine + phosphate <=> alpha-D-ribose 1-phosphate + hypoxanthine  (cytoplasm)
   Genes: YALI0F30129g

410. pyrimidine-nucleoside phosphorylase (uracil)
   phosphate + uridine <=> alpha-D-ribose 1-phosphate + uracil  (cytoplasm)
   Evidence: PMID 18846089

411. uracil phosphoribosyltransferase
   PRPP + uracil <=> pyrophosphate + UMP  (cytoplasm)
   Genes: YALI0F31273g

412. 5'-nucleotidase (UMP)
   UMP + H2O => phosphate + uridine  (cytoplasm)
   Genes: YALI0F26785g

413. uridine kinase (ATP:uridine)
   ATP + uridine => ADP + H+ + UMP  (cytoplasm)
   Genes: YALI0E31009g

414. UMP kinase
   ATP + UMP <=> ADP + UDP  (cytoplasm)
   Genes: YALI0F09339g

415. uridine kinase (GTP:uridine)
   GTP + uridine => GDP + H+ + UMP  (cytoplasm)
   Genes: YALI0E31009g

416. nicotinamidase
   nicotinamide + H2O <=> ammonium + nicotinate  (cytoplasm)
   Genes: YALI0A21153g

417. NAPRtase
   PRPP + H+ + nicotinate => pyrophosphate + nicotinic acid D-ribonucleotide  (cytoplasm)
   Genes: YALI0B00220g

418. nicotinate-nucleotide adenylyltransferase
   ATP + H+ + nicotinic acid D-ribonucleotide => deamido-NAD(+) + pyrophosphate  (cytoplasm)
   Genes: YALI0E25652g

419. NAD synthase (nh3)
   ammonium + ATP + deamido-NAD(+) => AMP + pyrophosphate + H+ + NAD  (cytoplasm)
   Genes: YALI0A20108g

420. nicotinamide N-methyltransferase
   nicotinamide + S-adenosyl-L-methionine => 1-methylnicotinamide + S-adenosyl-L-homocysteine  (cytoplasm)
   Genes: YALI0A09636g

421. adenosylhomocysteinase
   S-adenosyl-L-homocysteine + H2O => adenosine + L-homocysteine  (cytoplasm)
   Genes: YALI0F11759g

422. adenosine hydrolase
   adenosine + H2O => adenine + D-ribose  (cytoplasm)
   Genes: YALI0F03597g

423. adenosine kinase
   adenosine + ATP => ADP + AMP + H+  (cytoplasm)
   Genes: YALI0F23463g

424. homocysteine S-methyltransferase
   L-homocysteine + S-adenosyl-L-methionine => H+ + L-methionine + S-adenosyl-L-homocysteine  (cytoplasm)
   Genes: YALI0F25641g

425. methionine synthase
   5-methyltetrahydrofolate(2-) + L-homocysteine => THF + H+ + L-methionine  (cytoplasm)
   Genes: YALI0E12683g

426. guanosine kinase
   ATP + guanosine => ADP + GMP + H+  (cytoplasm)
   Evidence: PMID 18846089

427. nicotinate-nucleotide diphosphorylase (carboxylating)
   PRPP + 2 H+ + quinolinate(2-) => CO2 + pyrophosphate + nicotinic acid D-ribonucleotide  (cytoplasm)
   Genes: YALI0E07073g

428. orotate phosphoribosyltransferase
   pyrophosphate + orotidine 5'-(dihydrogen phosphate) <=> PRPP + orotate  (cytoplasm)
   Genes: YALI0F21527g

429. 5-methylthioribose-1-phosphate isomerase
   S-methyl-5-thio-alpha-D-ribose 1-phosphate <=> S-methyl-5-thio-D-ribulose 1-phosphate  (cytoplasm)
   Evidence: PMID 14506228

430. 5-methylthio-5-deoxy-D-ribulose 1-phosphate dehydratase
   S-methyl-5-thio-D-ribulose 1-phosphate => 5-(methylsulfanyl)-2,3-dioxopentyl phosphate + H2O  (cytoplasm)
   Evidence: PMID 14506228

431. 2,3-diketo-5-methylthio-1-phosphopentane degradation reaction
   5-(methylsulfanyl)-2,3-dioxopentyl phosphate + 3 H2O => 4-methylthio-2-oxobutanoate + formate + 6 H+ + phosphate  (cytoplasm)
   Genes: YALI0D16797g and YALI0A14498g

432. spermidine acetyltransferase
   acetyl-CoA + spermidine => CoA + H+ + N(1)-acetylspermidine  (cytoplasm)
   Evidence: PMID 18846089

433. spermine synthase
   S-adenosylmethioninamine + spermidine => 5'-S-methyl-5'-thioadenosine + H+ + spermine  (cytoplasm)
   Genes: YALI0E04763g

434. poylamine oxidase
   oxygen + spermine + H2O => 3-aminopropanal + hydrogen peroxide + spermidine  (cytoplasm)
   Genes: YALI0B23430g

435. adenosylmethionine-8-amino-7-oxononanoate transaminase
   8-amino-7-oxononanoate + S-adenosyl-L-methionine <=> 7,8-diaminononanoate + S-adenosyl-4-methylthio-2-oxobutanoate  (cytoplasm)
   Genes: YALI0A08734g or YALI0C05709g

436. dethiobiotin synthase
   7,8-diaminononanoate + ATP + CO2 <=> ADP + dethiobiotin + 3 H+ + phosphate  (cytoplasm)
   Genes: YALIUNK1

437. biotin synthase
   dethiobiotin + polysulphur <=> biotin + 2 H+  (cytoplasm)
   Genes: YALI0D15400g

438. biotin-[acetyl-CoA-carboxylase] ligase
   ATP + biotin + H+ => biotinyl-5'-AMP + pyrophosphate  (cytoplasm)
   Genes: YALI0E30591g

439. cholestenol delta-isomerase, lumped reaction
   oxygen + S-adenosyl-L-methionine + zymosterol => ergosta-5,7,22,24(28)-tetraen-3beta-ol + H+ + S-adenosyl-L-homocysteine + 2 H2O  (cytoplasm)
   Evidence: PMID 18846089

440. lipid production
   0.001531 1-phosphatidyl-1D-myo-inositol + 5.6e-05 14-demethyllanosterol + 9.6e-05 episterol + 0.000125 ergosta-5,7,22,24(28)-tetraen-3beta-ol + 0.005603 ergosterol + 0.000812 ergosterol ester + 0.000206 fatty acid + 0.000114 fecosterol + 3.2e-05 lanosterol + 0.000373 phosphatidyl-L-serine + 0.002884 phosphatidylcholine + 0.000697 phosphatidylethanolamine + 0.000781 triglyceride + 1.5e-05 zymosterol => lipid  (cytoplasm)
   Evidence: PMID 18687109

441. diphthine synthase
   2-(3-amino-3-carboxypropyl)-L-histidine + S-adenosyl-L-methionine => 2-[3-carboxy-3-(methylammonio)propyl]-L-histidine + H+ + S-adenosyl-L-homocysteine  (cytoplasm)
   Genes: YALI0F17138g

442. hnRNP arginine N-methyltransferase
   L-histidine + S-adenosyl-L-methionine => H+ + N(pros)-methyl-L-histidine + S-adenosyl-L-homocysteine  (cytoplasm)
   Genes: YALI0E18282g

443. S-adenosyl-methionine delta-24-sterol-c-methyltransferase
   S-adenosyl-L-methionine + zymosterol => fecosterol + H+ + S-adenosyl-L-homocysteine  (cytoplasm)
   Genes: YALI0F08701g

444. C-8 sterol isomerase
   fecosterol => episterol  (cytoplasm)
   Genes: YALI0B17204g or YALI0E32065g

445. C-5 sterol desaturase
   episterol + H+ + NADPH + oxygen => ergosta-5,7,24(28)-trien-3beta-ol + NADP(+) + 2 H2O  (cytoplasm)
   Genes: YALI0D20878g

446. C-22 sterol desaturase (NAD)
   ergosta-5,7,24(28)-trien-3beta-ol + H+ + NADH + oxygen => ergosta-5,7,22,24(28)-tetraen-3beta-ol + NAD + 2 H2O  (cytoplasm)
   Genes: (YALI0D11330g or YALI0D04983g) and YALI0A18062g and YALI0D12122g

447. C-22 sterol desaturase (NADP)
   ergosta-5,7,24(28)-trien-3beta-ol + H+ + NADPH + oxygen => ergosta-5,7,22,24(28)-tetraen-3beta-ol + NADP(+) + 2 H2O  (cytoplasm)
   Genes: YALI0D04422g and YALI0A18062g

448. uroporphyrinogen methyltransferase
   2 S-adenosyl-L-methionine + uroporphyrinogen III => H+ + precorrin-2 + 2 S-adenosyl-L-homocysteine  (cytoplasm)
   Genes: YALI0A01133g

449. cystathionine g-lyase
   L-cystathionine + H2O => 2-oxobutanoate + ammonium + L-cysteine  (cytoplasm)
   Genes: YALI0F05874g

450. cystathionine gamma-synthase
   L-cysteine + O-acetyl-L-homoserine => acetate + H+ + L-cystathionine  (cytoplasm)
   Genes: YALI0D17402g

451. O-succinylhomoserine lyase (L-cysteine)
   L-cysteine + O-succinyl-L-homoserine => H+ + L-cystathionine + succinate  (cytoplasm)
   Evidence: PMID 8511969

452. L-serine deaminase
   L-serine => ammonium + pyruvate  (cytoplasm)
   Genes: YALI0E10307g

453. serine O-acetyltransferase
   acetyl-CoA + L-serine => CoA + O-acetyl-L-serine  (cytoplasm)
   Evidence: PMID 8335636

454. histidinol-phosphatase
   L-histidinol phosphate + H2O => L-histidinol + phosphate  (cytoplasm)
   Genes: YALI0E05049g

455. histidinol dehydrogenase
   L-histidinol + 2 NAD + H2O => 3 H+ + L-histidine + 2 NADH  (cytoplasm)
   Genes: YALI0A15950g

456. glycerol-3-phosphate dehydrogenase (NAD)
   dihydroxyacetone phosphate + H+ + NADH => NAD + glycerol 3-phosphate  (cytoplasm)
   Genes: YALI0B02948g

457. methylglyoxal synthase
   dihydroxyacetone phosphate => methylglyoxal + phosphate  (cytoplasm)
   Evidence: PMID 18846089

458. L-lactaldehyde:NADP+ 1-oxidoreductase
   H+ + methylglyoxal + NADPH => (S)-lactaldehyde + NADP(+)  (cytoplasm)
   Genes: YALI0F24937g or YALI0D07062g or YALI0C00319g or YALI0F18590g or YALI0D12386g or YALI0B08052g or YALI0F09097g or YALI0C20251g or YALI0D08778g or YALI0D11616g or YALI0E18348g or YALI0F06974g or YALI0B21780g or YALI0D04092g or YALI0A15906g or YALI0C13508g or YALI0C09119g or YALI0D07634g or YALI0B07117g or YALI0B15268g or YALI0A19910g

459. lactaldehyde dehydrogenase
   (S)-lactaldehyde + NAD + H2O => (S)-lactate + 2 H+ + NADH  (cytoplasm)
   Evidence: PMID 3908097

460. quinolinate synthase
   dihydroxyacetone phosphate + iminoaspartic acid => phosphate + quinolinate(2-) + 2 H2O  (cytoplasm)
   Evidence: PMID 18846089

461. L-tryptophan:oxygen 2,3-oxidoreductase (decyclizing)
   L-tryptophan + oxygen => N-formyl-L-kynurenine  (cytoplasm)
   Genes: YALI0F26455g

462. N-formyl-L-kynurenine amidohydrolase
   N-formyl-L-kynurenine + H2O => formate + H+ + L-kynurenine  (cytoplasm)
   Genes: YALI0E28787g

463. kynureninase
   L-kynurenine + H2O => anthranilate + H+ + L-alanine  (cytoplasm)
   Genes: YALI0B22902g

464. 8-amino-7-oxononanoate synthase
   L-alanine + pimeloyl-CoA <=> 8-amino-7-oxononanoate + CO2 + CoA + 4 H+  (cytoplasm)
   Evidence: PMID 16269718

465. alanine glyoxylate aminotransferase
   glyoxylate + L-alanine => L-glycine + pyruvate  (cytoplasm)
   Genes: YALI0E16643g

466. kynurenine 3-monooxygenase
   H+ + L-kynurenine + NADPH + oxygen => 3-hydroxy-L-kynurenine + NADP(+) + H2O  (cytoplasm)
   Genes: YALI0D09867g

467. 3-hydroxy-L-kynurenine hydrolase
   3-hydroxy-L-kynurenine + H2O => 3-hydroxyanthranilate + L-alanine  (cytoplasm)
   Genes: YALI0B22902g

468. 3-hydroxyanthranilate 3,4-dioxygenase
   3-hydroxyanthranilate + oxygen => 2-amino-3-(3-oxoprop-1-enyl)but-2-enedioate + H+  (cytoplasm)
   Genes: YALI0B02852g

469. quinolinate synthase
   2-amino-3-(3-oxoprop-1-enyl)but-2-enedioate => H+ + quinolinate(2-) + H2O  (cytoplasm)
   Evidence: PMID 18846089

470. chorismate mutase
   chorismate(2-) => prephenate(2-)  (cytoplasm)
   Genes: YALI0E17479g

471. prephenate dehydratase
   H+ + prephenate(2-) => CO2 + keto-phenylpyruvate + H2O  (cytoplasm)
   Genes: YALI0B17336g

472. prephenate dehydrogenase
   NAD + prephenate(2-) => 3-(4-hydroxyphenyl)pyruvate + CO2 + NADH  (cytoplasm)
   Evidence: PMID 18846089

473. chorismate pyruvate lyase
   chorismate(2-) => 4-hydroxybenzoate + pyruvate  (cytoplasm)
   Evidence: PMID 18846089

474. CAAX farnesyltransferase
   4-hydroxybenzoate + nonaprenyl diphosphate <=> pyrophosphate + 2 H+ + nonaprenyl 4-hydroxybenzoate  (cytoplasm)
   Genes: YALI0D14762g and YALI0B16126g

475. enolase
   2-phospho-D-glyceric acid <=> phosphoenolpyruvate + H2O  (cytoplasm)
   Genes: YALI0F16819g

476. pyruvate kinase
   ADP + H+ + phosphoenolpyruvate => ATP + pyruvate  (cytoplasm)
   Genes: YALI0F09185g

477. asparagine synthase (glutamine-hydrolysing)
   ATP + L-aspartate + L-glutamine + H2O => AMP + pyrophosphate + H+ + L-asparagine + L-glutamate  (cytoplasm)
   Genes: YALI0A13387g

478. carbamoyl-phosphate synthase (glutamine-hydrolysing)
   2 ATP + bicarbonate + L-glutamine + H2O => 2 ADP + carbamoyl phosphate + 2 H+ + L-glutamate + phosphate  (cytoplasm)
   Genes: (YALI0C23969g or YALI0E09493g) and (YALI0D07370g or YALI0E09493g)

479. aspartate carbamoyltransferase
   carbamoyl phosphate + L-aspartate => H+ + N-carbamoyl-L-aspartate + phosphate  (cytoplasm)
   Genes: YALI0E09493g

480. dihydroorotase
   (S)-dihydroorotate + H2O <=> H+ + N-carbamoyl-L-aspartate  (cytoplasm)
   Genes: YALI0F22781g

481. ornithine carbamoyltransferase
   carbamoyl phosphate + ornithine => H+ + L-citrulline + phosphate  (cytoplasm)
   Genes: YALI0D14894g

482. argininosuccinate synthase
   ATP + L-aspartate + L-citrulline <=> (N(omega)-L-arginino)succinic acid + AMP + pyrophosphate + H+  (cytoplasm)
   Genes: YALIUNK2

483. argininosuccinate lyase
   (N(omega)-L-arginino)succinic acid <=> fumarate + L-arginine  (cytoplasm)
   Genes: YALI0D26367g

484. fumarase
   fumarate + H2O <=> (S)-malate  (cytoplasm)
   Genes: YALI0C06776g

485. Fumarate dependent DHORD
   (S)-dihydroorotate + fumarate => orotate + succinate  (cytoplasm)
   Genes: YALI0D18920g

486. arginase
   L-arginine + H2O => ornithine + urea  (cytoplasm)
   Genes: YALI0E07535g

487. ornithine decarboxylase
   H+ + ornithine => CO2 + putrescine  (cytoplasm)
   Genes: YALI0B11330g

488. allantoate amidinohydrolase
   allantoate + H2O <=> urea + ureidoglycolic acid  (cytoplasm)
   Genes: YALI0D18337g

489. urea carboxylase
   ATP + bicarbonate + urea <=> ADP + H+ + phosphate + urea-1-carboxylic acid  (cytoplasm)
   Genes: YALI0E35156g

490. allophanate hydrolase
   3 H+ + urea-1-carboxylic acid + H2O => 2 ammonium + 2 CO2  (cytoplasm)
   Genes: YALI0E35156g

491. ureidoglycolate hydrolase
   2 H+ + ureidoglycolic acid + H2O <=> 2 ammonium + CO2 + glyoxylate  (cytoplasm)
   Genes: YALI0F06710g

492. malate synthase
   acetyl-CoA + glyoxylate + H2O => (S)-malate + CoA + H+  (cytoplasm)
   Genes: YALI0E15708g

493. CTP synthase (glutamine)
   ATP + L-glutamine + UTP + H2O => ADP + CTP + 2 H+ + L-glutamate + phosphate  (cytoplasm)
   Genes: YALI0B05368g

494. choline phosphate cytididyltransferase
   choline phosphate + CTP + H+ => CDP-choline + pyrophosphate  (cytoplasm)
   Genes: YALI0D18271g

495. dolichol kinase
   CTP + dolichol => CDP + dolichyl phosphate + H+  (cytoplasm)
   Genes: YALI0E18942g

496. cytidylate kinase (CMP)
   ATP + CMP <=> ADP + CDP  (cytoplasm)
   Evidence: PMID 18846089

497. nucleoside diphosphate kinase
   ATP + CDP <=> ADP + CTP  (cytoplasm)
   Genes: YALI0F09229g

498. mevalonate kinase (ctp)
   (R)-mevalonate + CTP => (R)-5-phosphomevalonic acid + CDP + H+  (cytoplasm)
   Genes: YALI0B16038g

499. phosphomevalonate kinase
   (R)-5-phosphomevalonic acid + ATP => (R)-5-diphosphomevalonic acid + ADP  (cytoplasm)
   Genes: YALI0E06193g

500. mevalonate pyrophoshate decarboxylase
   (R)-5-diphosphomevalonic acid + ATP => ADP + CO2 + isopentenyl diphosphate + phosphate  (cytoplasm)
   Genes: YALI0F05632g

501. dimethylallyltranstransferase
   isopentenyl diphosphate + prenyl diphosphate => pyrophosphate + geranyl diphosphate  (cytoplasm)
   Genes: YALI0E05753g

502. geranyltranstransferase
   geranyl diphosphate + isopentenyl diphosphate => 2-trans,6-trans-farnesyl diphosphate + pyrophosphate  (cytoplasm)
   Genes: YALI0E05753g

503. farnesyltranstransferase
   2-trans,6-trans-farnesyl diphosphate + isopentenyl diphosphate => 2-trans,6-trans,10-trans-geranylgeranyl diphosphate + pyrophosphate  (cytoplasm)
   Genes: YALI0D17050g

504. geranylgeranyltranstransferase
   2-trans,6-trans,10-trans-geranylgeranyl diphosphate + isopentenyl diphosphate => pyrophosphate + pentaprenyl diphosphate  (cytoplasm)
   Evidence: PMID 15792955

505. squalene synthase
   2 2-trans,6-trans-farnesyl diphosphate + H+ + NADPH => 2 pyrophosphate + NADP(+) + squalene  (cytoplasm)
   Genes: YALI0A10076g

506. isopentenyl-diphosphate D-isomerase
   isopentenyl diphosphate <=> prenyl diphosphate  (cytoplasm)
   Genes: YALI0F04015g

507. mevalonate kinase (UTP)
   (R)-mevalonate + UTP <=> (R)-5-phosphomevalonic acid + H+ + UDP  (cytoplasm)
   Genes: YALI0B16038g

508. phosphoethanolamine cytidyltransferase
   CTP + H+ + O-phosphoethanolamine => CDP-ethanolamine + pyrophosphate  (cytoplasm)
   Genes: YALI0C06303g

509. choline/ethanolaminephosphotransferase
   CDP-ethanolamine + diglyceride <=> CMP + H+ + phosphatidylethanolamine  (cytoplasm)
   Genes: YALI0C10989g

510. glutaminase
   L-glutamine + H2O => ammonium + L-glutamate  (cytoplasm)
   Evidence: PMID 3309138

511. glutamate-5-semialdehyde dehydrogenase
   H+ + L-gamma-glutamyl phosphate + NADH => L-glutamic 5-semialdehyde + NAD + phosphate  (cytoplasm)
   Genes: YALI0E30481g

512. isa short-chain fatty acid
   octanoate => short-chain fatty acid  (cytoplasm)

513. triacylglycerol lipase
   diglyceride + short-chain fatty acid <=> triglyceride  (cytoplasm)
   Genes: YALI0E31515g

514. isa fatty acid
   short-chain fatty acid => fatty acid  (cytoplasm)

515. fatty acyl-CoA synthase (n-C8:0CoA), lumped reaction
   acetyl-CoA + 9 H+ + 3 malonyl-CoA + 6 NADPH => 3 CO2 + 3 CoA + 6 NADP(+) + octanoyl-CoA + 3 H2O  (cytoplasm)
   Genes: YALI0E23185g and YALI0B15059g and YALI0C11407g and YALI0B19382g

516. fatty acyl-CoA synthase (n-C10:0CoA)
   3 H+ + malonyl-CoA + 2 NADPH + octanoyl-CoA => CO2 + CoA + decanoyl-CoA + 2 NADP(+) + H2O  (cytoplasm)
   Genes: YALI0E23185g and YALI0B15059g and YALI0C11407g and YALI0B19382g

517. fatty-acyl-CoA synthase (n-C12:0CoA)
   decanoyl-CoA + 3 H+ + malonyl-CoA + 2 NADPH => CO2 + CoA + lauroyl-CoA + 2 NADP(+) + H2O  (cytoplasm)
   Genes: YALI0E23185g and YALI0B15059g and YALI0C11407g and YALI0B19382g

518. fatty-acyl-CoA synthase (n-C14:0CoA)
   3 H+ + lauroyl-CoA + malonyl-CoA + 2 NADPH => CO2 + CoA + myristoyl-CoA + 2 NADP(+) + H2O  (cytoplasm)
   Genes: YALI0E23185g and YALI0B15059g and YALI0C11407g and YALI0B19382g

519. fatty-acid--CoA ligase (tetradecanoate)
   ATP + CoA + myristate <=> AMP + pyrophosphate + myristoyl-CoA  (cytoplasm)
   Genes: YALI0D17864g

520. fatty-acyl-CoA synthase (n-C16:0CoA)
   3 H+ + malonyl-CoA + myristoyl-CoA + 2 NADPH => CO2 + CoA + 2 NADP(+) + palmitoyl-CoA + H2O  (cytoplasm)
   Genes: YALI0E23185g and YALI0B15059g and YALI0C11407g and YALI0B19382g

521. fatty-acid--CoA ligase (hexadecanoate)
   ATP + CoA + palmitate <=> AMP + pyrophosphate + palmitoyl-CoA  (cytoplasm)
   Genes: YALI0D17864g

522. fatty-acyl-CoA synthase (n-C18:0CoA)
   3 H+ + malonyl-CoA + 2 NADPH + palmitoyl-CoA => CO2 + CoA + 2 NADP(+) + stearoyl-CoA + H2O  (cytoplasm)
   Genes: YALI0E23185g and YALI0B15059g and YALI0C11407g and YALI0B19382g

523. fatty-acid--CoA ligase (octadecanoate)
   ATP + CoA + stearate <=> AMP + pyrophosphate + stearoyl-CoA  (cytoplasm)
   Genes: YALI0D17864g

524. stearoyl-CoA desaturase (n-C18:0CoA -> n-C18:1CoA)
   H+ + NADPH + oxygen + stearoyl-CoA => NADP(+) + oleoyl-CoA + 2 H2O  (cytoplasm)
   Genes: YALI0C05951g

525. fatty-acid--CoA ligase (octadecenoate)
   ATP + CoA + oleate <=> AMP + pyrophosphate + oleoyl-CoA  (cytoplasm)
   Genes: YALI0D17864g

526. Oleoyl-CoA desaturase (n-C18:1CoA -> n-C18:2CoA)
   H+ + NADPH + oleoyl-CoA + oxygen => NADP(+) + octadec-9-ynoyl-CoA + 2 H2O  (cytoplasm)
   Evidence: PMID 18846089

527. fatty-acid--CoA ligase (octadecynoate)
   ATP + CoA + linoleic acid <=> AMP + pyrophosphate + octadec-9-ynoyl-CoA  (cytoplasm)
   Genes: YALI0D17864g

528. palmitoyl transferase
   palmitoyl-CoA + protein with dicysteine at C-terminal <=> CoA + palmitoylated protein  (cytoplasm)
   Genes: YALI0E21780g

529. palmitoyl transferase for SNarE YAL014C
   palmitoyl-CoA + SYN8 <=> palmitoylated YAL014C  (cytoplasm)
   Genes: YALI0B01606g and YALI0E17875g

530. palmitoyl transferase for SNarE YAL030W
   palmitoyl-CoA + SNC1 <=> palmitoylated YAL030W  (cytoplasm)
   Genes: YALI0B01606g and (YALI0A03113g or YALI0B04026g or YALI0E00594g)

531. palmitoyl transferase for SNarE YDR468C
   palmitoyl-CoA + TLG1 <=> palmitoylated YDR468C  (cytoplasm)
   Genes: YALI0B01606g and YALI0B05786g

532. palmitoyl-CoA desaturase (n-C16:0CoA -> n-C16:1CoA)
   H+ + NADPH + oxygen + palmitoyl-CoA => hexadec-2-enoyl-CoA + NADP(+) + 2 H2O  (cytoplasm)
   Genes: YALI0C05951g

533. fatty-acid--CoA ligase (hexadecenoate)
   ATP + CoA + palmitoleate <=> AMP + pyrophosphate + hexadec-2-enoyl-CoA  (cytoplasm)
   Genes: YALI0D17864g

534. palmitoylation of chs3p
   palmitoyl-CoA + CHS3 <=> palmitoylated YBR023C  (cytoplasm)
   Genes: YALI0D26345g and YALI0C24354g

535. glycylpeptide N-tetradecanoyltransferase
   glycylpeptide + myristoyl-CoA => CoA + H+ + N-tetradecanoylglycylpeptide  (cytoplasm)
   Genes: YALI0E01078g

536. myristicoyl-CoA desaturase (n-C14:0CoA -> n-C14:1CoA)
   H+ + myristoyl-CoA + NADPH + oxygen => NADP(+) + tetradecenoyl-CoA + 2 H2O  (cytoplasm)
   Evidence: PMID 18846089

537. fatty-acid--CoA ligase (tetradecenoate)
   ATP + CoA + myristoleate <=> AMP + pyrophosphate + tetradecenoyl-CoA  (cytoplasm)
   Genes: YALI0D17864g

538. homoserine O-trans-acetylase
   acetyl-CoA + L-homoserine <=> CoA + O-acetyl-L-homoserine  (cytoplasm)
   Genes: YALI0E00836g

539. O-acetylhomoserine (thiol)-lyase
   methanethiol + O-acetyl-L-homoserine => acetate + H+ + L-methionine  (cytoplasm)
   Genes: YALI0D25168g

540. O-acetylhomoserine (thiol)-lyase
   hydrogen sulfide + O-acetyl-L-homoserine => acetate + H+ + L-homocysteine  (cytoplasm)
   Genes: YALI0D25168g

541. NatC acetylation
   acetyl-CoA + protein with N-terminal(Met-Glu) <=> CoA + acetylated protein with terminal(Met-Glu)  (cytoplasm)
   Genes: YALI0F08591g and YALI0C11539g

542. NatC acetylation
   acetyl-CoA + protein with N-terminal(Met-Ile) <=> CoA + acetylated protein with terminal(Met-Ile)  (cytoplasm)
   Genes: YALI0F08591g and YALI0C11539g

543. NatC acetylation
   acetyl-CoA + protein with N-terminal(Met-Leu) <=> CoA + acetylated protein with terminal(Met-Leu)  (cytoplasm)
   Genes: YALI0F08591g and YALI0C11539g

544. NatC acetylation
   acetyl-CoA + protein with N-terminal(Met-Trp) <=> CoA + acetylated protein with terminal(Met-Trp)  (cytoplasm)
   Genes: YALI0F08591g and YALI0C11539g

545. NatC acetylation
   acetyl-CoA + protein with N-terminal(Met-Phe) <=> CoA + acetylated protein with terminal(Met-Phe)  (cytoplasm)
   Genes: YALI0F08591g and YALI0C11539g

546. L-2-amino-3-oxobutanoate decarboxylation (spontaneous)
   H+ + L-2-amino-3-oxobutanoate => aminoacetone + CO2  (cytoplasm)
   Evidence: PMID 18846089

547. Aminoacetone:oxygen oxidoreductase(deaminating)(flavin-containing)
   aminoacetone + oxygen + H2O => ammonium + hydrogen peroxide + methylglyoxal  (cytoplasm)
   Evidence: PMID 3086094

548. L-aminoadipate-semialdehyde dehydrogenase (NADH)
   ATP + H+ + L-2-aminoadipate(2-) + NADH => AMP + pyrophosphate + L-allysine + NAD  (cytoplasm)
   Genes: YALI0E06457g and YALI0E09306g

549. L-aminoadipate-semialdehyde dehydrogenase (NADPH)
   ATP + H+ + L-2-aminoadipate(2-) + NADPH => AMP + pyrophosphate + L-allysine + NADP(+)  (cytoplasm)
   Genes: YALI0E06457g and YALI0E09306g

550. fatty acid synthase (n-C18:0)
   3 H+ + malonyl-CoA + 2 NADPH + palmitate => CO2 + CoA + 2 NADP(+) + stearate + H2O  (cytoplasm)
   Genes: YALI0E23185g and YALI0B15059g and YALI0C11407g and YALI0B19382g

551. fatty acid synthase (n-C24:0), lumped reaction
   9 H+ + 3 malonyl-CoA + 6 NADPH + stearate => 3 CO2 + 3 CoA + lignoceric acid + 6 NADP(+) + 3 H2O  (cytoplasm)
   Genes: YALI0A04983g and YALI0B20196g

552. fatty acid synthase (n-C26:0)
   3 H+ + lignoceric acid + malonyl-CoA + 2 NADPH => CO2 + cerotate + CoA + 2 NADP(+) + H2O  (cytoplasm)
   Genes: YALI0A04983g and YALI0B20196g

553. fatty-acyl-ACP hydrolase
   stearoyl-[acyl-carrier protein] + H2O <=> H+ + stearate + acyl-carrier protein  (cytoplasm)
   Genes: YALI0B15059g and YALI0B19382g

554. fatty-acyl-ACP hydrolase
   lauroyl-[acyl-carrier protein] + H2O <=> H+ + laurate + acyl-carrier protein  (cytoplasm)
   Genes: YALI0B15059g and YALI0B19382g

555. fatty acid synthase (n-C14:1)
   4 H+ + laurate + malonyl-CoA + 3 NADPH + oxygen => CO2 + CoA + myristoleate + 3 NADP(+) + 3 H2O  (cytoplasm)
   Genes: YALI0B20196g

556. fatty-acyl-ACP hydrolase
   (Z)-tetradec-7-enoyl-[acyl-carrier protein] + H2O <=> H+ + myristoleate + acyl-carrier protein  (cytoplasm)
   Genes: YALI0B15059g and YALI0B19382g

557. fatty-acyl-ACP hydrolase
   myristoyl-[acyl-carrier protein] + H2O <=> H+ + myristate + acyl-carrier protein  (cytoplasm)
   Genes: YALI0B15059g and YALI0B19382g

558. fatty acid synthase (n-C16:1)
   4 H+ + malonyl-CoA + myristate + 3 NADPH + oxygen => CO2 + CoA + 3 NADP(+) + palmitoleate + 3 H2O  (cytoplasm)
   Genes: YALI0B20196g

559. fatty-acyl-ACP hydrolase
   cis-palmitoleoyl-[acyl-carrier protein] + H2O <=> H+ + palmitoleate + acyl-carrier protein  (cytoplasm)
   Genes: YALI0B15059g and YALI0B19382g

560. fatty-acyl-ACP hydrolase
   palmitoyl-[acyl-carrier protein] + H2O <=> H+ + palmitate + acyl-carrier protein  (cytoplasm)
   Genes: YALI0B15059g and YALI0B19382g

561. fatty acid synthase (n-C18:1)
   4 H+ + malonyl-CoA + 3 NADPH + oxygen + palmitate => CO2 + CoA + 3 NADP(+) + oleate + 3 H2O  (cytoplasm)
   Genes: YALI0B20196g

562. fatty-acyl-ACP hydrolase
   cis-vaccenoyl-[acyl-carrier protein] + H2O <=> H+ + oleate + acyl-carrier protein  (cytoplasm)
   Genes: YALI0B15059g and YALI0B19382g

563. fatty-acyl-ACP hydrolase
   octadec-9-ynoyl-[acyl-carrier protein] + H2O <=> H+ + linoleic acid + acyl-carrier protein  (cytoplasm)
   Genes: YALI0B15059g and YALI0B19382g

564. malonyl-CoA-ACP transacylase
   malonyl-CoA + acyl-carrier protein <=> carboxyacetyl-[acyl-carrier protein] + CoA  (cytoplasm)
   Genes: YALI0B15059g and YALI0B19382g

565. hexadecane dehydrogenase
   hexadecane <=> palmitate  (cytoplasm)
   Genes: YALI0E25982g and (YALI0D25630g or YALI0E17787g or YALI0A16379g or YALI0A15147g) and YALI0F04444g

566. isa short-chain fatty acid
   decanoate => short-chain fatty acid  (cytoplasm)

567. decane dehydrogenase
   decane <=> decanoate  (cytoplasm)
   Genes: YALI0E25982g and (YALI0D25630g or YALI0E17787g or YALI0A16379g or YALI0A15147g) and YALI0F04444g

568. 5,10-methylenetetrahydrofolatereductase (NADPH)
   5,10-methylenetetrahydrofolate(2-) + 2 H+ + NADPH => 5-methyltetrahydrofolate(2-) + NADP(+)  (cytoplasm)
   Genes: YALI0B00572g

569. methylenetetrahydrofolate dehydrogenase (NAD)
   5,10-methylenetetrahydrofolate(2-) + NAD => 5,10-methenyl-THF + NADH  (cytoplasm)
   Genes: YALI0B12078g

570. inosine monophosphate cyclohydrolase
   phosphoribosyl-formamido-carboxamide <=> IMP + H2O  (cytoplasm)
   Genes: YALI0D24409g

571. 3',5'-cyclic-nucleotide phosphodiesterase
   3',5'-cyclic IMP + H2O => H+ + IMP  (cytoplasm)
   Genes: YALI0A08041g

572. 3',5'-cyclic-nucleotide phosphodiesterase
   3',5'-cyclic GMP + H2O => GMP + H+  (cytoplasm)
   Genes: YALI0A08041g

573. 3',5'-cyclic-nucleotide phosphodiesterase
   3',5'-cyclic CMP + H2O => CMP + H+  (cytoplasm)
   Genes: YALI0A08041g

574. 3-(4-hydroxyphenyl-)lactate formation
   3-(4-hydroxyphenyl)pyruvate + H+ + NADH => 3-(4-hydroxyphenyl)lactate + NAD  (mitochondrion)
   Evidence: PMID 18846089

575. 4-hydroxycinnamate formation
   3-(4-hydroxyphenyl)lactate => trans-4-coumarate + H2O  (mitochondrion)
   Evidence: PMID 18846089

576. coumaroyl-CoA formation
   ATP + CoA + trans-4-coumarate => 4-coumaroyl-CoA + AMP + pyrophosphate  (mitochondrion)
   Evidence: PMID 11583838

577. 4-hydroxybenzoyl-CoA formation
   4-coumaroyl-CoA + CoA + NAD + H2O => 4-hydroxybenzoyl-CoA + acetyl-CoA + H+ + NADH  (mitochondrion)
   Evidence: PMID 11583838

578. 4-hydroxybenzoate formation
   4-hydroxybenzoyl-CoA + H2O => 4-hydroxybenzoate + CoA + H+  (mitochondrion)
   Evidence: PMID 11583838

579. hydroxybenzoate octaprenyltransferase
   4-hydroxybenzoate + hexaprenyl diphosphate => 3-hexaprenyl-4-hydroxybenzoic acid + pyrophosphate  (mitochondrion)
   Genes: YALI0F05610g

580. 3-hexaprenyl-4,5-dihydroxybenzoate hydroxylase
   3-hexaprenyl-4-hydroxybenzoic acid + 0.5 oxygen => 3-hexaprenyl-4,5-dihydroxybenzoic acid  (cytoplasm)
   Evidence: PMID 15792955

581. 3-hydroxyacyl-CoA dehydrogenase (3-oxodecanoyl-CoA)
   3-oxodecanoyl-CoA + H+ + NADH <=> (S)-3-hydroxydecanoyl-CoA + NAD  (peroxisome)
   Genes: YALI0E15378g

582. 3-hydroxyacyl-CoA dehydratase (3-hydroxydecanoyl-CoA)
   (S)-3-hydroxydecanoyl-CoA <=> trans-dec-2-enoyl-CoA + H2O  (peroxisome)
   Genes: YALI0E15378g

583. 3-hydroxyacyl-CoA dehydrogenase (3-oxodecanoyl-CoA)
   3-oxolauroyl-CoA + H+ + NADH <=> (S)-3-hydroxylauroyl-CoA + NAD  (peroxisome)
   Genes: YALI0E15378g

584. 3-hydroxyacyl-CoA dehydratase (3-hydroxydodecanoyl-CoA)
   (S)-3-hydroxylauroyl-CoA <=> trans-dodec-2-enoyl-CoA + H2O  (peroxisome)
   Genes: YALI0E15378g

585. 3-hydroxyacyl-CoA dehydrogenase (3-oxohexadecanoyl-CoA)
   3-oxopalmitoyl-CoA + H+ + NADH <=> (S)-3-hydroxypalmitoyl-CoA + NAD  (peroxisome)
   Genes: YALI0E15378g

586. 3-hydroxyacyl-CoA dehydratase (3-hydroxyhexadecanoyl-CoA)
   (S)-3-hydroxypalmitoyl-CoA <=> hexadec-2-enoyl-CoA + H2O  (peroxisome)
   Genes: YALI0E15378g

587. fatty acid oxidation
   7 CoA + hexadec-2-enoyl-CoA + 7 NAD + NADPH + 7 oxygen + 7 H2O => 8 acetyl-CoA + 6 H+ + 7 hydrogen peroxide + 7 NADH + NADP(+)  (peroxisome)
   Genes: (YALI0C23859g or YALI0D24750g or YALI0E06567g or YALI0E27654g or YALI0E32835g or YALI0F10857g) and YALI0E18568g and YALI0E15378g and YALI0F22121g and YALI0C03003g

588. carnitine O-acetyltransferase
   (R)-carnitine + acetyl-CoA <=> CoA + O-acetylcarnitine  (peroxisome)
   Genes: YALI0B10340g

589. citrate synthase
   acetyl-CoA + oxaloacetate(2-) + H2O => citrate(3-) + CoA + H+  (peroxisome)
   Genes: YALI0E00638g or YALI0E02684g

590. malate synthase
   acetyl-CoA + glyoxylate + H2O => (S)-malate + CoA + H+  (peroxisome)
   Genes: YALI0E15708g

591. malate dehydrogenase
   (S)-malate + NAD <=> H+ + NADH + oxaloacetate(2-)  (peroxisome)
   Genes: YALI0E14190g or YALI0D16753g

592. aspartate transaminase
   2-oxoglutarate + L-aspartate <=> L-glutamate + oxaloacetate(2-)  (peroxisome)
   Genes: YALI0F29337g

593. tyrosine transaminase
   3-(4-hydroxyphenyl)pyruvate + L-glutamate => 2-oxoglutarate + L-tyrosine  (peroxisome)
   Genes: YALI0F29337g

594. L-erythro-4-hydroxyglutamate:2-oxoglutarate aminotransferase
   2-oxoglutarate + erythro-4-hydroxy-L-glutamic acid => 4-hydroxy-2-oxoglutarate(2-) + L-glutamate  (peroxisome)
   Genes: YALI0F29337g

595. fatty acid oxidation (butyryl-CoA)
   CoA + NAD + butyryl-CoA + oxygen + H2O <=> acetyl-CoA + H+ + hydrogen peroxide + NADH  (peroxisome)
   Genes: YALI0E15378g and YALI0E18568g and (YALI0E32835g or YALI0E06567g or YALI0D24750g or YALI0C23859g or YALI0E27654g or YALI0F10857g)

596. isocitrate dehydrogenase (NADP+)
   isocitrate(3-) + NADP(+) => 2-oxoglutarate + CO2 + NADPH  (peroxisome)
   Genes: YALI0F04095g

597. fatty acid oxidation
   7 CoA + hexadec-2-enoyl-CoA + 7 NAD + 6 oxygen + 7 H2O => 8 acetyl-CoA + 7 H+ + 6 hydrogen peroxide + 7 NADH  (peroxisome)
   Genes: (YALI0C23859g or YALI0D24750g or YALI0E06567g or YALI0E27654g or YALI0E32835g or YALI0F10857g) and YALI0E18568g and YALI0E15378g and YALI0F22121g

598. fatty-acid--CoA ligase (hexadecenoate)
   ATP + CoA + palmitoleate <=> AMP + pyrophosphate + hexadec-2-enoyl-CoA  (peroxisome)
   Genes: YALI0D17864g

599. 3-hydroxyacyl-CoA dehydrogenase (3-oxooctadecanoyl-CoA)
   3-oxooctadecanoyl-CoA + H+ + NADH <=> 3-hydroxyoctadecanoyl-CoA + NAD  (peroxisome)
   Genes: YALI0E15378g

600. 3-hydroxyacyl-CoA dehydratase (3-hydroxyoctadecanoyl-CoA)
   3-hydroxyoctadecanoyl-CoA <=> trans-octadec-2-enoyl-CoA + H2O  (peroxisome)
   Genes: YALI0E15378g

601. 3-hydroxyacyl-CoA dehydrogenase (3-oxotetradecanoyl-CoA)
   3-oxotetradecanoyl-CoA + H+ + NADH <=> (S)-3-hydroxytetradecanoyl-CoA + NAD  (peroxisome)
   Genes: YALI0E15378g

602. 3-hydroxyacyl-CoA dehydratase (3-hydroxytetradecanoyl-CoA)
   (S)-3-hydroxytetradecanoyl-CoA <=> trans-tetradec-2-enoyl-CoA + H2O  (peroxisome)
   Genes: YALI0E15378g

603. 3-isopropylmalate dehydratase
   (2R,3S)-3-isopropylmalate <=> 2-isopropylmaleic acid + H2O  (cytoplasm)
   Genes: YALI0B01364g

604. 3-isopropylmalate dehydrogenase
   (2R,3S)-3-isopropylmalate + NAD => (2S)-2-isopropyl-3-oxosuccinate(2-) + H+ + NADH  (cytoplasm)
   Genes: YALI0C00407g

605. 2-oxo-4-methyl-3-carboxypentanoate decarboxylation
   (2S)-2-isopropyl-3-oxosuccinate(2-) + H+ => 4-methyl-2-oxopentanoate + CO2  (cytoplasm)
   Genes: YALI0D01265g

606. 4-hydroxy-L-threonine synthase
   4-(phosphonooxy)-L-threonine + H2O => 4-hydroxy-L-threonine + phosphate  (cytoplasm)
   Genes: YALI0F23221g

607. 4PP-IP5 depyrophosphorylation to IP6
   4-diphospho-1D-myo-inositol pentakisphosphate + H2O <=> 2 H+ + myo-inositol hexakisphosphate + phosphate  (cytoplasm)
   Genes: YALI0B13464g or YALI0A04675g

608. 5-diphosphoinositol-1,2,3,4,6-pentakisphosphate synthase
   ATP + H+ + myo-inositol hexakisphosphate => 5-diphospho-1D-myo-inositol pentakisphosphate + ADP  (cytoplasm)
   Genes: YALI0F14025g

609. 5-diphosphoinositol-1,2,3,4,6-pentakisphosphate diphosphohydrolase
   5-diphospho-1D-myo-inositol pentakisphosphate + H2O => 2 H+ + myo-inositol hexakisphosphate + phosphate  (cytoplasm)
   Genes: YALI0A04675g

610. 6PP-IP5 depyrophosphorylation to IP6
   6-diphospho-1D-myo-inositol pentakisphosphate + H2O <=> 2 H+ + myo-inositol hexakisphosphate + phosphate  (cytoplasm)
   Genes: YALI0B13464g or YALI0A04675g